# C0-C0:O0+*-*+S0:S0-S0
KEGG reaction class RC03190 (atom-type changes at the reaction centre, the different atoms and the matched atoms)

Substrate-product pairs:
Carbonyl sulfide / Carbon disulfide

Reactions:
Carbon disulfide + H2O <=> Carbonyl sulfide + Hydrogen sulfide (R10534)

Orthologs:
carbon disulfide hydrolase [EC:3.13.1.5] (K20499)
